17-dehydropreakuammicine + H2O = 17-dehydropreakuammicine hydrate
Rhea reaction RHEA:79591

Left side:
- 17-dehydropreakuammicine [17-dehydropreakuammicine(1+)]: CHEBI:230469; formula C21H23N2O3, charge 1; SMILES C/C=C1/C[NH+]2CC[C@@]34C(=Nc5ccccc53)[C@@](C=O)(C(=O)OC)[C@H]1C[C@H]24
- H2O [water]: CHEBI:15377; formula H2O, charge 0; SMILES O
Right side:
- 17-dehydropreakuammicine hydrate [17-dehydropreakuammicine hydrate(1+)]: CHEBI:230472; formula C21H25N2O4, charge 1; SMILES C/C=C1/C[NH+]2CC[C@@]34C(=Nc5ccccc53)[C@](C(=O)OC)(C(O)O)[C@H]1C[C@H]24
Reaction SMILES (left to right): [H][C@@]12C[C@@H]3[NH+](CC[C@@]34C3=C(C=CC=C3)/N=C\4[C@@]1(C=O)C(=O)OC)C/C2=C/C.[H]O[H]>>[H][C@@]12C[C@@H]3[NH+](CC[C@@]34C3=C(C=CC=C3)/N=C\4[C@]1(C(=O)OC)C(O)O)C/C2=C/C
Status: approved, chemically balanced.
Cross-references: MetaCyc RXN-19987; KEGG R13382
Comment: RHEA:79591 part of RHEA:58520 This reaction can occur spontaneously.

Literature: PMID:29511102
